Breaking androgen receptor addiction of prostate cancer by targeting different functional domains in the treatment of advanced disease
Breaking androgen receptor addiction of prostate cancer by targeting different functional domains in the treatment of advanced disease. Zoe R Maylin, et al. Transl Oncol. 2021 Aug;14(8):101115. PMC8138777, F1

The androgen receptor (AR) signalling pathway. The AR protein is structurally made up of three main functional domains: The N-terminal domain (NTD), the DNA-binding domain (DBD) and the ligand-binding domain (LBD). A small hinge region lying between DBD and LBD is not shown. In its inactive form, the AR is bound to chaperone proteins of the Heat-shock protein (HSP) class. In addition to HSPs, Choline kinase alpha (CHKA) has recently been identified as an AR chaperone, bound both in the cytosol and the nucleus. Dihydrotestosterone (DHT) is synthesised from testosterone locally and binds the LBD of the AR, specifically the ligand-binding pocket. Upon binding, a conformation change in the AR occurs, where the HSP chaperones dissociate and the NTD and LBD form interactions (N/C interaction). Nuclear translocation occurs due to conformation change-induced exposure of a nuclear localisation signal (NLS) within the hinge region. Subsequent interactions of the NLS with the nuclear import proteins drive the AR into the nucleus. Inside the nucleus, the AR can exist in both dimer and monomer forms, however when binding to androgen response elements (AREs) of the DNA, the AR almost always exists as a dimer. Androgen-bound transcriptionally active AR dimers assume parallel “head-to-head” and “tail-to-tail” conformations, wherein the NTD, DBD and LBD all form the dimerisation interface. The two NTDs within the AR dimer adopt different conformations and surround the LBDs, with one NTD mainly interacting with its own LBD through intra-molecular N/C interaction, while the second NTD appears to form both intra- and intermolecular N/C interactions by interacting with both LBDs within the AR dimer. Transcriptional initiation can then occur by interactions with coactivators and subsequently transcription of AR target genes by other cofactor enzymes. These genes increase proliferation and survival signals to stimulate cell growth .

Candidate Homo sapiens genes, from OCR of the figure and alias matching: CHKA, AR, TMPRSS2
Candidate Mus musculus genes, from OCR of the figure and alias matching: Chka, Ar, 106821731, Tmprss2
